Regulon: DtxR regulon
Species: Corynebacterium aurimucosum ATCC 700975
Database: RegPrecise 3
Biological process: Iron homeostasis
Effector: Iron ion, (Fe2+)
Regulator family: DtxR
Regulator locus tag: cauri_1462
Regulog: DtxR - Corynebacteriaceae
Regulator type: Transcription factor
Regulation mode: repressor, activator
Size: 37 genes in 13 operons
Method: comparative genomics reconstruction; positions are relative to the first gene's start codon

Regulated operons:
Operon cg1405
  Site: GTATGTTAGCCTTACCTAA at -81 (score 5.2)
  cg1405 (cauri_2060): hypothetical protein
Operon cauri_0788-cauri_0787-cauri_0786-cauri_0785-cauri_0784
  Site: TTAGGTAAGCCTTACCTTT at -46 (score 5.5)
  cauri_0788: Predicted ABC transporter, substrate-binding protein
  cauri_0787: Predicted ABC transporter, permease protein
  cauri_0786: Predicted ABC transporter, ATP-binding protein 1
  cauri_0785: Predicted ABC transporter, ATP-binding protein 2
  cauri_0784: Predicted ABC transporter, ATP-binding protein 3
Operon frgC-frgB-frgA
  Site: AAAAGGTAGCCTAACCTAA at -71 (score 5.1)
  frgC (cauri_2324): Fe-siderophore ABC transporter, permaease protein 1
  frgB (cauri_2323): Fe-siderophore ABC transporter, permease protein 2
  frgA (cauri_2322): Fe-siderophore ABC transporter, ATP-binding protein
Operon feoA-feoB
  Site: TTTACTAAGGGTACCCTAT at -67 (score 3.8)
  feoA (cauri_0507): Ferrous iron transport protein A
  feoB (cauri_0506): Ferrous iron transport protein B
Operon fhuB-fhuC-cbrA
  Sites: AAAAGATAGCCTAACCAAC at -106 (score 4.1); TAAGGCTAACCTTACCTAC at -19 (score 5)
  fhuB (cauri_0724): Fe-siderophores ABC transporter, permease protein 2
  fhuC (cauri_0723): Fe-siderophores ABC transporter, permease protein 1
  cbrA (cauri_0722): Fe-siderophores ABC transporter, periplasmic protein
Operon ftn
  Site: TTGGGTTAGGTAAACCTAC at -121 (score 4.6)
  ftn (cauri_0076): Ferritin
Operon fepB2-fepB2
  Sites: GTAGGTAAGGTTAGCCTTA at -126 (score 5.2); GTTGGTTAGGCTATCTTTT at -39 (score 4.5)
  fepB2 (cauri_0725): Fe-siderophore ABC transporter, substrate-binding protein
  fepB2 (cauri_0726): Fe-siderophore ABC transporter, substrate-binding protein
Operon cauri_0716
  Site: TGATGGTAGCCTTACCTAA at -54 (score 5)
  cauri_0716: Ferrichrome ABC transporter, substrate-binding protein
Operon feuS-feuB-feuC-feuA
  Sites: GAAGGTAAGCCTTACTTGA at -83 (score 4.8); TGTGGTTAGCCACACCTAA at -33 (score 4.5)
  feuS (cauri_0741): Petrobactin ABC transporter, substrate-binding protein
  feuB (cauri_0742): Petrobactin ABC transporter, permease protein 1
  feuC (cauri_0743): Petrobactin ABC transporter, permease protein 2
  feuA (cauri_0744): Petrobactin ABC transporter, ATP-binding protein
Operon fecS-fecB-fecC-fecA
  Site: AGAGGCTAGGCTAGCCTCA at -78 (score 4.8)
  fecS (cauri_0360): Predicted iron-siderophore ABC transporter, substrate-binding protein
  fecB (cauri_0361): Predicted iron-siderophore ABC transporter, permease protein 1
  fecC (cauri_0362): Predicted iron-siderophore ABC transporter, permease protein 2
  fecA (cauri_0363): Predicted iron-siderophore ABC transporter, substrate-binding protein
Operon frgD
  Site: TTAGGTTAGGCTACCTTTT at -19 (score 5.3)
  frgD (cauri_2325): Fe-siderophore ABC transporter, substrate-binding protein
Operon htaA-hmuT-hmuU-hmuV-htaC-hmuO
  Sites: TTAGGCCAGAATTACCTAA at -70 (score 4.2); CAAGGTAAGCCTAACCTAT at -50 (score 5.1)
  htaA (cauri_1726): Predicted membrane protein
  hmuT (cauri_1725): Heme ABC transporter, substrate-binding protein
  hmuU (cauri_1724): Heme ABC transporter, permease protein
  hmuV (cauri_1723): Heme ABC transporter, ATP-binding protein
  htaC (cauri_1722): Predicted membrane protein
  hmuO (cauri_1721): Heme oxygenase (EC 1.14.99.3)
Operon sdhC-sdhA-sdhB-cg0448
  Site: TAAGGTGATCCTTGCCTTA at -129 (score 4.6)
  sdhC (cauri_0257): Succinate dehydrogenase cytochrome b subunit
  sdhA (cauri_0258): Succinate dehydrogenase flavoprotein subunit (EC 1.3.99.1)
  sdhB (cauri_0259): Succinate dehydrogenase iron-sulfur protein (EC 1.3.99.1)
  cg0448 (cauri_0260): Conserved hypothetical protein
